The Poly Acetyl Glucosamine Porin (PgaA) Family (TC 1.B.55)
===========================================================

Transporter Classification Database family. Class 1: Channels/Pores; subclass 1.B: β-Barrel Porins. Superfamily: Outer Membrane Pore-forming Protein I (OMPP-I) Superfamily. 8 transport systems.

1.B.55.1.1  The β-barrel porin with a superhelical domain containing tetratricopeptide repeats, PgaA or YcdS; exports (deacetylated) poly β-1,6-N-acetyl glucosamine (PGA), a biofilm adhesin that may also play a role in immune evasion (Itoh et al., 2008; Cerca and Jefferson 2008).
  Example: PgaA of E. coli (P69434) [Gram-negative γ-proteobacteria]
  Protein: pgaA (P69434) - Poly-beta-1,6-N-acetyl-D-glucosamine export protein - Escherichia coli (strain K12) - 1 TMS - Cell outer membrane / Peripheral membrane protein
  Structures: 4y25
  PMIDs: 8905232, 9278503, 16738553, 15090514

1.B.55.1.2  PgaA homologue
  Example: PgaA homologue of Burkholderia cepacia [β-Proteobacteria]
  Protein: J7J9I3 - Uncharacterized protein - Burkholderia cepacia GG4 - 1 TMS

1.B.55.1.3  PgaA homologue
  Example: PgaA homologue of Neisseria wadsworthii [β-Proteobacteria]
  Protein: G4CSS9 - Putative uncharacterized protein - Neisseria wadsworthii 9715

1.B.55.2.1  Putative porin of 604 aas
  Example: Porin of Blastopirellula marina [Planctomycetes]
  Substrates: molecule
  Protein: A3ZQR0 - Uncharacterized protein - Blastopirellula marina DSM 3645 - 1 TMS

1.B.55.2.2  Uncharacterized protein of 555 aas and 20 predicted beta strands with an N-terminal TMS.
  Example: UP of Candidatus Nitroospira defluvii [Proteobacteria]
  Protein: D8PEM7 - Putative uncharacterized protein - Candidatus Nitrospira defluvii - 1 TMS

1.B.55.2.3  TRP-repeat containing protein of 492 aas and 16 predicted beta strands.
  Example: Trp repeat protein of Geobacter daltonii [Proteobacteria]
  Protein: B9M6J4 - TPR repeat-containing protein - Geobacter sp. (strain FRC-32)

1.B.55.3.1  Cellulose synthase operon, protein C of 1157 aas and up to 18 C-terminal (720 - 1157 aas) β-strands with a single N-terminal α-TMS, BcsC or YhjL (Zogaj et al. 2001). Translocation across the outer membrane occurs through the BcsC porin, which extends into the periplasm via 19 tetra-tricopeptide repeats (TPR). Acheson et al. 2019 presented the crystal structure of a truncated BcsC, encompassing the last TPR repeat and the complete outer membrane channel domain, revealing a 16-stranded, β barrel pore architecture. The pore is blocked by an extracellular gating loop, while the extended C terminus inserts deeply into the channel and positions a conserved Trp residue near its extracellular exit. The channel is lined with hydrophilic and aromatic residues suggesting a mechanism for facilitated cellulose diffusion based on aromatic stacking and hydrogen bonding (Acheson et al. 2019).
  Example: BcsC of E. coli [Proteobacteria]
  Substrates: D-glucosyl group
  Protein: bcsC (P37650) - Cellulose synthase operon protein C - Escherichia coli (strain K12)
  Structures: 6TZK

1.B.55.3.2  Uncharacterized protein of 963 aas
  Example: UP of Leptospirillum ferriphilum [Spirochaetes]
  Protein: J9ZBC1 - Uncharacterized protein - Leptospirillum ferriphilum (strain ML-04) - 2 TMS